Relations of Homo sapiens SC5D in Recon X, through Pathway Commons
The pairs below are inferred automatically from reactions and complexes. Any citations are for those, not for the pair itself.

SC5D catalyses a step that follows the step catalysed by DHCR24 [PMID 3037232, 10344195, 10786622, 11519011, 12189593, 17984220 and 2 more]; EBP [PMID 2422166, 3997841, 9291139, 9894009, 10344195, 10391218 and 8 more]; ECHS1 [PMID 7946524, 10344195]; TUBA8 [PMID 7946524, 10344195].
SC5D catalyses a step that precedes the step catalysed by DHCR7 [PMID 3997841, 9291139, 9465114, 9634533, 9653161, 9683613 and 9 more].
SC5D controls consumption of 5alpha-cholest-7-en-3beta-ol [PMID 10344195, 10786622, 12189593, 12812989, 14404284, 26114596]; 5alpha-cholesta-7,24-dien-3beta-ol [PMID 3997841, 9291139, 10344195, 11969204, 12189593, 12812989].
SC5D controls production of 7-dehydrodesmosterol [PMID 3997841, 9291139, 10344195, 11969204, 12189593, 12812989]; cholesta-5,7-dien-3beta-ol [PMID 10344195, 10786622, 12189593, 12812989, 14404284, 26114596].